Relations of Homo sapiens NTRK1 in Comparative Toxicogenomics Database, through Pathway Commons
Pathway Commons computed the links between genes from records about chemicals. Many just mean that two genes share a chemical or a treatment in the cited papers.

NTRK1 has its expression controlled by FGF8 [PMID 17085092]; NGF [PMID 24244623, 29407470]; NOG [PMID 27188386]; SHH [PMID 17085092].
NTRK1 has its state changed by NGF [PMID 15843506].
NTRK1 is affected by 5-chloro-7-iodoquinolin-8-ol [PMID 25758465]; Aroclor 1254 [PMID 16934159]; Arsenic [PMID 25304211]; Arsenic Trioxide [PMID 16569477, 29898774]; CGP 52608 [PMID 28238834]; DDD [PMID 28263720]; DDE [PMID 28263720]; DDT [PMID 28263720]; Delta(9)-tetrahydrocannabinol [PMID 29691375]; Lactic Acid [PMID 30851411]; Nicotine [PMID 30076938]; Nor-9-carboxy-delta9-THC [PMID 30521419]; PhIP [PMID 20816883]; aflatoxin B1 [PMID 30157460]; aldrin [PMID 28263720]; all-trans-retinoic acid [PMID 17085092, 23724009]; benzo[a]pyrene [PMID 30157460]; bisphenol A [PMID 25181051, 32365465, 33670352]; carbamazepine [PMID 25979313]; cisplatin [PMID 27392435]; cyclosporin A [PMID 24244623]; deguelin [PMID 33512557]; dieldrin [PMID 28263720]; dorsomorphin [PMID 27188386]; echinacoside [PMID 23189969].
NTRK1 is affected by endrin [PMID 28263720]; fenpyroximate [PMID 33512557]; folic acid [PMID 21867686]; hexachlorocyclohexane [PMID 28263720]; menadione [PMID 19273458]; methylmercury chloride [PMID 37210002]; perfluorooctanoic acid [PMID 26879310]; picoxystrobin [PMID 33512557]; ponatinib [PMID 19878872]; pyrimidifen [PMID 33512557]; rotenone [PMID 23189969, 33512557, 37210002]; ruthenium molecular entity [PMID 16858717]; simvastatin [PMID 28263720]; sulforaphane [PMID 29407470]; tebufenpyrad [PMID 33512557]; thimerosal [PMID 15843506]; trichostatin A [PMID 25758465]; triclosan [PMID 30510588]; valproic acid [PMID 10689198, 23179753, 25979313, 26272509, 27188386, 37210002]; vorinostat [PMID 27188386].
NTRK1 is in a complex with RORA.